Pathway: isopentenyl diphosphate biosynthesis via DXP pathway
Organism: Actinobacillus pleuropneumoniae serotype 3 (strain JL03)

Class: Isoprenoid biosynthesis

Sub-pathway: isopentenyl diphosphate from 1-deoxy-D-xylulose 5-phosphate
Step 1 of 6: 1-deoxy-D-xylulose 5-phosphate reductoisomerase, gene dxr (APJL_0428), UniProt B0BTR0, EC 1.1.1.267
  1-deoxy-D-xylulose 5-phosphate + NADPH + H(+) => 2-C-methyl-D-erythritol 4-phosphate + NADP(+) [RHEA:13717]
  Cofactors: Mg(2+), Mn(2+)
  Evidence for the pathway: by sequence model
Step 2 of 6: 2-C-methyl-D-erythritol 4-phosphate cytidylyltransferase, gene ispD (APJL_0807), UniProt B0BP82, EC 2.7.7.60
  2-C-methyl-D-erythritol 4-phosphate + CTP + H(+) = 4-CDP-2-C-methyl-D-erythritol + diphosphate [RHEA:13429]
  Evidence for the pathway: by sequence model
Step 3 of 6: 4-diphosphocytidyl-2-C-methyl-D-erythritol kinase, gene ispE (APJL_0779), UniProt B0BP57, EC 2.7.1.148
  4-CDP-2-C-methyl-D-erythritol + ATP = 4-CDP-2-C-methyl-D-erythritol 2-phosphate + ADP + H(+) [RHEA:18437]
  Function: Catalyzes the phosphorylation of the position 2 hydroxy group of 4-diphosphocytidyl-2C-methyl-D-erythritol.
  Evidence for the pathway: by sequence model
Step 4 of 6: 2-C-methyl-D-erythritol 2,4-cyclodiphosphate synthase, gene ispF (APJL_0808), UniProt B0BP83, EC 4.6.1.12
  4-CDP-2-C-methyl-D-erythritol 2-phosphate = 2-C-methyl-D-erythritol 2,4-cyclic diphosphate + CMP [RHEA:23864]
  Cofactors: a divalent metal cation
  Function: Involved in the biosynthesis of isopentenyl diphosphate (IPP) and dimethylallyl diphosphate (DMAPP), two major building blocks of isoprenoid compounds. Catalyzes the conversion of 4-diphosphocytidyl-2-C-methyl-D-erythritol 2-phosphate (CDP-ME2P) to 2-C-methyl-D-erythritol 2,4-cyclodiphosphate (ME-CPP) with a corresponding release of cytidine 5-monophosphate (CMP).
  Evidence for the pathway: by sequence model
Step 5 of 6: 4-hydroxy-3-methylbut-2-en-1-yl diphosphate synthase (flavodoxin), gene ispG (APJL_1198), UniProt B0BQB9, EC 1.17.7.3
  (2E)-4-hydroxy-3-methylbut-2-enyl diphosphate + oxidized [flavodoxin] + H2O + 2 H(+) = 2-C-methyl-D-erythritol 2,4-cyclic diphosphate + reduced [flavodoxin] [RHEA:43604]
  Cofactors: [4Fe-4S] cluster
  Function: Converts 2C-methyl-D-erythritol 2,4-cyclodiphosphate (ME-2,4cPP) into 1-hydroxy-2-methyl-2-(E)-butenyl 4-diphosphate.
  Evidence for the pathway: by sequence model
Step 6 of 6: 4-hydroxy-3-methylbut-2-enyl diphosphate reductase, gene ispH (APJL_1546), UniProt B0BRB3, EC 1.17.7.4
  isopentenyl diphosphate + 2 oxidized [2Fe-2S]-[ferredoxin] + H2O = (2E)-4-hydroxy-3-methylbut-2-enyl diphosphate + 2 reduced [2Fe-2S]-[ferredoxin] + 2 H(+) [RHEA:24488]
  dimethylallyl diphosphate + 2 oxidized [2Fe-2S]-[ferredoxin] + H2O = (2E)-4-hydroxy-3-methylbut-2-enyl diphosphate + 2 reduced [2Fe-2S]-[ferredoxin] + 2 H(+) [RHEA:24825]
  Cofactors: [4Fe-4S] cluster
  Function: Catalyzes the conversion of 1-hydroxy-2-methyl-2-(E)-butenyl 4-diphosphate (HMBPP) into a mixture of isopentenyl diphosphate (IPP) and dimethylallyl diphosphate (DMAPP). Acts in the terminal step of the DOXP/MEP pathway for isoprenoid precursor biosynthesis.
  Evidence for the pathway: by sequence model
